Reaction: NADH (MNXM10) + H(+) (MNXM1) + 3-fluoro-benzaldehyde (MNXM36451) = 3-fluorobenzyl alcohol (MNXM163843) + NAD(+) (MNXM8)
Mass and charge balanced.
Compounds:
- NADH (MNXM10; chebi:57945), C21H27N7O14P2, charge -2, SMILES NC(=O)C1=CN([C@@H]2O[C@H](COP(=O)([O-])OP(=O)([O-])OC[C@H]3O[C@@H](N4C=NC5=C4N=CN=C5N)[C@H](O)[C@@H]3O)[C@@H](O)[C@H]2O)C=CC1
- H(+) (MNXM1; mnx:PROTON), H, charge 1, SMILES [H+]
- 3-fluoro-benzaldehyde (MNXM36451; chebi:156102), C7H5FO, charge 0, SMILES O=CC1=CC(F)=CC=C1
- 3-fluorobenzyl alcohol (MNXM163843; chebi:156103), C7H7FO, charge 0, SMILES OCC1=CC(F)=CC=C1
- NAD(+) (MNXM8; chebi:57540), C21H26N7O14P2, charge -1, SMILES NC(=O)C1=CC=C[N+]([C@@H]2O[C@H](COP(=O)([O-])OP(=O)([O-])OC[C@H]3O[C@@H](N4C=NC5=C4N=CN=C5N)[C@H](O)[C@@H]3O)[C@@H](O)[C@H]2O)=C1

The same reaction in each source database:
- SABIO-RK: NADH + H+ + m-Fluorobenzaldehyde = NAD+ + m-Fluorobenzyl alcohol

Names: aldose reductase
EC numbers: 1.1.1.21 (aldose reductase)
Source identifiers: SABIO-RK 10776
MetaNetX MNXR130032
